Reaction: (R)-3-Ureidoisobutyrate + H(+) + H2O = CO2 + NH4(+) + (S)-3-amino-2-methylpropanoate
Mass and charge balanced.
Compounds:
- (R)-3-Ureidoisobutyrate (MNXM1363399; chebi:182625), C5H10N2O3, charge 0, SMILES C[C@H](CNC(N)=O)C(=O)O
- H(+) (MNXM1; mnx:PROTON), H, charge 1, SMILES [H+]
- H2O (WATER; mnx:WATER), H2O, charge 0, SMILES [H]O[H]
- CO2 (MNXM13; chebi:16526), CO2, charge 0, SMILES O=C=O
- NH4(+) (MNXM729302; chebi:28938), H4N, charge 1, SMILES [H][N+]([H])([H])[H]
- (S)-3-amino-2-methylpropanoate (MNXM732376; chebi:58655), C4H9NO2, charge 0, SMILES C[C@@H](C[NH3+])C(=O)[O-]

The same reaction in each source database:
- BiGG: CO2 CO2 + Ammonium + L-3-Amino-isobutanoate = 2 H+ + H2O H2O + 3-Ureidoisobutyrate
- ModelSEED: H2O + 2 H+ + 3-Ureidoisobutyrate = CO2 + NH3 + L-3-Amino-isobutyrate

Names: Beta ureidopropionase; 3-Ureidoisobutyrate amidohydrolase; R04666; beta-ureidopropionase
EC numbers: 3.5.1.6 (beta-ureidopropionase)
Source identifiers: BiGG BUP, ModelSEED rxn15490
MetaNetX MNXR173403
